# (2E,6E)-farnesyl-diphosphate diphosphate-lyase (cyclizing, Delta6-protoilludene-forming)
KEGG reaction R10271

[Equation]
trans,trans-Farnesyl diphosphate <=> Delta6-Protoilludene + Diphosphate

[Compounds]
Diphosphate (C00013, H4P2O7)
trans,trans-Farnesyl diphosphate (C00448, C15H28O7P2)
Delta6-Protoilludene (C20476, C15H24)

[Substrate-product pairs]
trans,trans-Farnesyl diphosphate / Delta6-Protoilludene (RC03100)

[Enzymes]
Delta6-protoilludene synthase (EC 4.2.3.135)

[Cross-references]
RHEA: 34698
